Reaction: N-Acetyl-O-demethylpuromycin-5'-phosphate <-> N-Acetyl-O-demethylpuromycin (SABIO-RK)
Pathways: Biosynthesis of secondary metabolites; Biosynthesis of various secondary metabolites - part 2; Metabolic pathways; Puromycin biosynthesis
KEGG Reaction: R05675